RMD8 (SGD:S000001944)
Organism: Saccharomyces cerevisiae S288C
Type: Gene Ontology causal activity model

Annotated activities:
- RMD8 has no recorded biological process [GO_REF:0000015]
- RMD8 has no recorded molecular function [GO_REF:0000015]
Other statements:
- RMD8 (located in cytoplasm) [PMID 11914276]
- RMD8 (located in endoplasmic reticulum) [PMID 26928762]